MNXR195826: 5,6-dihydroxy-3-methyl-2-oxo-1,2-dihydroquinoline:NAD+ oxidoreductase

Reaction: NADH + 5,6-Dihydroxy-3-methyl-2-oxo-1,2-dihydroquinoline + H(+) = 5,6-dihydroxy-3-methyl-5,6-dihydroquinolin-2(1H)-one + NAD(+)
Mass and charge balanced.
EC numbers: 1.3.1.65 (5,6-dihydroxy-3-methyl-2-oxo-1,2,5,6-tetrahydroquinoline dehydrogenase)

The same reaction in each source database:
- ModelSEED rxn03623 (5,6-dihydroxy-3-methyl-2-oxo-1,2-dihydroquinoline:NAD+ oxidoreductase; 5,6-dihydroxy-3-methyl-2-oxo-1,2,5,6-tetrahydroquinoline dehydrogenase; 5,6-dihydroxy-3-methyl-2-oxo-1,2,5,6-tetrahydroquinoline:NAD+ oxidoreductase; 5,6-dihydroxy-3-methyl-2-oxo-1,2-dihydroquinoline:NAD+; R05312): NAD + 5,6-Dihydroxy-3-methyl-2-oxo-1,2,5,6-tetrahydroquinoline = NADH + H+ + 5,6-Dihydroxy-3-methyl-2-oxo-1,2-dihydroquinoline
